Organism: Homo sapiens

Receptors in cell-cell communication lists:
- CCR5 (C-C chemokine receptor type 5): listed by CellTalkDB, ConnectomeDB2025, NicheNet v1, NicheNet v2, OmniPath ligrecextra, Qiao 2014, Ramilowski 2015, connectomeDB2020, iTALK; secreted ligand; literature supported; stimulation; cytokine; PMID 10364178, 11734558, 10477718, 11449371, 12964882, 11700073, 9790730, 16298345, 22633458, 11170631
- ACKR2 (Atypical chemokine receptor 2): listed by CellTalkDB, NicheNet v1, NicheNet v2, OmniPath ligrecextra, Ramilowski 2015, connectomeDB2020, iTALK; secreted ligand; literature supported; predicted; cytokine; PMID 10364178, 10699158, 25297873, 22633458, 26740381, 29637711
- CCR1 (C-C chemokine receptor type 1): listed by CellChatDB v2, NicheNet v1, NicheNet v2, OmniPath ligrecextra, Qiao 2014; CCL signalling; secreted signaling; KEGG: hsa04060; predicted; stimulation; PMID 11449371, 9624164, 8530354, 7545673, 12381680, 10660125, 9115216, 22633458, 10202040, 11170631
- CCR3 (C-C chemokine receptor type 3): listed by NicheNet v1, NicheNet v2, OmniPath ligrecextra, Qiao 2014; predicted; stimulation; PMID 11449371, 22633458, 7594543
- ACKR4 (Atypical chemokine receptor 4): listed by NicheNet v1; predicted
- CCBP2: listed by Qiao 2014
- CCR4 (C-C chemokine receptor type 4): listed by NicheNet v1; predicted
- CXCR5 (C-X-C chemokine receptor type 5): listed by NicheNet v1; predicted

Ligand: CCL3L3